Increase, DNA double-strand breaks
Key event 1461, AOP-Wiki

Level of organisation: Molecular
Upstream events: Binding to (interferes with) topoisomerase II enzyme; Increase, Oxidative DNA damage; Increase, DNA methyltransferase inhibition
Downstream events: MLL chromosomal translocation; Increase, Apoptosis; Increase, Caspase transcription

Part of:
- Inhibitor binding to topoisomerase II leading to infant leukaemia (AOP 202, as key event)
- Excessive reactive oxygen species production leading to mortality (4) (AOP 330, as key event)
- DNA methyltransferase inhibition leading to population decline (3) (AOP 338, as key event)
- DNA methyltransferase inhibition leading to population decline (4) (AOP 339, as key event)

How it works:
DNA double-strand breaks (DSB) is formed as a consequence of the production of excision repair breaks opposite each other on the two strands of DNA, and by the production of an excision repair break opposite a DNA daughter-strand gap. DSB are considered to be critical primary lesions in the formation of chromosomal aberrations.
To repare this potentially lethal damage, eukaryotic cells have evolved a variety of repair pathways related to homologous and illegitimate recombination, also called non-homologous DNA end joining (NHEJ), which may induce small scale mutations and chromosomal aberration (Pfeiffer et al. 2000). Repair by NHEJ often leads to small deletions at the site of the DSB and is considered error prone. The second repair mechanism, the Homologous Recombination (HR) is directed by extensive homology in a partner DNA molecule. In mitotic cells NHEJ occurs throughout all phases of the cell cycle, whereas HR is largely restricted to the S and G2 phases when the sister chromatid is available to mediate the repair process (Reynard et al. 2017). Persistent or incorrectly repaired DSBs can result in chromosome loss, deletion, translocation, or fusion, which can lead to carcinogenesis through activation of oncogenes or inactivation of tumor-suppressor genes (Raynard et al.2017). The DSB repair pathways apper to compete for DSBs, but the balance between them differs widely among species, between different cell types of a single species, and during different cell cycle phases of a single cell type. (Shrivastav et al. 2008).
DSBs are induced by agents such as ionizing radiation and chemicals that directly or indirectly damage DNA and are commonly used in cancer therapy (Shrivastav et al. 2008). DSBs also arise during DNA replication when the DNA-polymerase ensemble encounters obstacles such as DNA lesions or unusual DNA structures (Raynard et al 2017). Additional endogenous sources include reactive oxygen species, generated during cellular metabolism, collapsed replication forks and nucleases(Shrivastav et al. 2008) .

How it is measured or detected:
A very early step in the cellular response to DSBs is the phosphorylation of a histone H2A variant, H2AX, at the sites of DNA damage. H2AX is rapidly phosphorylated (within seconds) at serine 139 when DSBs are introduced into mammalian cells resulting in discrete γ-H2AX (phosphorylated H2AX) foci at the DNA damage sites. H2AX phosphorylation also appearsto be a general cellular response to processes involving DSB intermediates including V(D)J recombination in lymphoid cells and meiotic recombination in mice. Phosphorylation of H2A at serine 139 causes chromatin decondensation and appears to play a critical role in the recruitment of repair or damage-signaling factors to the sites of DNA damage. DNA DSB staining based on the phosphorylation of the histone H2A.X at serine 139 in response to DNA damaging agents which cause double strand breaks in cells that are cultured in microtiter plates is a rapid metod for the identification and quantification of the damage (Sealunavov et al.2002).
Microscopic examination of individual mammalian cells embedded in agarose, subjected to electrophoresis, and stained with a DNA-binding dye provides a way of measuring DNA damage and of assessing heterogeinicity in DNA damage within a mixed cell population. (Olive P. et al. 1991).
Pulsed field gel electrophoresis (PFGE) is the main method used for measurement of DNA DSB in mammalian cells (Blocker D et al. 1989 and 1990, Stamato T et al 1990, Ager D et al 1990). Alternatively the DNA is size fractioned in the pulsed-field gel, and the weight fraction of DNA below a certain defined size is measured (Erixo K. et al. 1990, Stenelow B. et al. 1995). An additional method to measure prompt DSBs without including heat-labile sites is also reported (Stenerlow B. et al. 2003).
In vitro assays for topoisomerase II based on the decantation of double strand DNA are extensively reported in Nitiss et al. 2012.

Taxonomic applicability:
DSB occurs in eukaryotic and procaryoytic cells. There is good evidence for conservativism of DSB processing pathways in human cells (Gravel et al. 2008).

References:
Ager, D. D., W. C. Dewey, K. Gardiner, W. Harvey, R. T. Johnson, and C. A. Waldren. Measurement of radiation-induced DNA double-strand breaks by pulsed-field gel electrophoresis. Radiat. Res 122:181–187.1990
Blöcher, D., M. Einspenner, and J. Zajackowski. CHEF electrophoresis, a sensitive technique for the determination of DNA double-strand breaks. Int. J. Radiat. Biol 56:437–448.1989.
Blöcher, D. In CHEF electrophoresis a linear induction of dsb correspond to a nonlinear fraction of extracted DNA with dose. Int. J. Radiat. Biol 57:7–12.1990
Blöcher, D. In CHEF electrophoresis a linear induction of dsb correspond to a nonlinear fraction of extracted DNA with dose. Int. J. Radiat. Biol 57:7–12.1990.
Erixon, K., B. Cedervall, and R. Lewensohn. Pulsed-field gel electrophoresis for measuring radiation-induced DNA double-strand breaks. Comparison to the method of neutral filter elution. In Ionizing Radiation Damage to DNA: Molecular Aspects (R. Painter and S. Wallace, Eds.), pp. 69–80. UCLA Symposium on Molecular and Cellular Biology, New Series, Vol. 136, Wiley-Liss, New York, 1990.
Gravel S., Chapman JR., magill C., and jackson SP. 2008. DNA helicases Sgs1 and BLM promote DNA double-strand break resectio. Genes & Dev. 22:2767-2772.
Nitiss JL, Soans E, Rogoljina A, Seth A, Mishina M. 2012 Topoisiomerase assays. Current Protoc Pharmacol. Chapter: Unit 3.3.
Olive. PL, Wlodek D., Banath JP. 1991. DNA double-strand break measured in individual cells subjected to gel electrophoresis. Cnancer research. 51, 4671-4676, September 1.
Pfeiffer P., Goedeke W. and Gunter Obe. 2000. mechanisms of DNA double-strand break repair and their potential to induce chromosomal aberrations. Mutagenesis vol15 n 4 289-302.
Raynard S., Niu H. and Sung P. 2017. 2002. DNA double-strand break processing: the beginning of the end. Genes & Dev. 22: 2903-2907.
Shrivastav M, De Haro LP, Nickoloff JA. 2008. Regulation of DNA double-strand break repair pathway choice. Cell Research, 18: 134-147.
Seluanov A, Zhiyong Mao, and Vera Gorbunova. 2002. Analysis of DNA Double-strand Break (DSB) Repair in Mammalian Cells. J Vis Exp. 2010; (43): 2002. Published online 2010 Sep 8. doi: 10.3791/2002 PMCID: PMC3157866
Stamato, T. D. and N. Denko. Asymmetric field inversion gel electrophoresis: A new method for detecting DNA double-strand breaks in mammalian cells. Radiat. Res 121:196–205.1990.
Stenerlow, B., J. Carlsson, E. Blomquist, and K. Erixon. Clonogenic cell survival and rejoining of DNA double-strand breaks: Comparisons between three cell lines after photon or He ion irradiation. Int. J. Radiat. Biol 65:631–639.1994.
Stenerlöw B., Karin H. Karlsson, Brian Cooper, Björn Rydberg 2003 Measurement of Prompt DNA Double-Strand Breaks in Mammalian Cells without Including Heat-Labile Sites: Results for Cells Deficient in Nonhomologous End JoiningRadiation Research 159(4):502-510. https://doi.org/10.1667/0033-7587(2003)159[0502:MOPDDS]2.0.CO;2